RBMX2 (RNA binding motif protein, X-linked 2)
Signalling relations curated in SPIKE. Organism: Homo sapiens.

- Interacts with: TBP (IP) [PMID 16713569]